SANT-1 compound
Mus musculus, Comparative Toxicogenomics Database, MeSH C468919

Interactions in context:
- SANT-1 compound inhibits the reaction [SUFU gene mutant form results in increased expression of GLI2 mRNA] (PMID 24973920)
